1-Alkyl-sn-glycero-3-phosphocholine (cpd02649) in ModelSEED biochemistry

formula C8H19NO6PR, charge 0, mass 257.0; SMILES *OC[C@@H](O)COP(=O)([O-])OCC[N+](C)(C)C

Synonyms: 1-Alkyl-2-lyso-sn-glycero-3-phosphocholine; 1-O-alkyl-sn-glycero-3-phosphocholine; 1-Organyl-2-lyso-sn-glycero-3-phosphocholine; 1-Radyl-2-lyso-sn-glycero-3-phosphocholine

KEGG C04317; ChEBI 30909

Formed in:
- H2O + 2-Acetyl-1-alkyl-sn-glycero-3-phosphocholine <=> Acetate + H+ + 1-Alkyl-sn-glycero-3-phosphocholine (rxn03077, EC 3.1.1.47)
- 1-Alkyl-2-arachidonyl-sn-glycero-3-phosphocholine + 1-Radyl-2-lyso-sn-glycero-3-phosphoethanolamine <=> 1-Alkyl-sn-glycero-3-phosphocholine + 1-Alkyl-2-arachidonyl-sn-glycero-3-phosphoethanolamine (rxn03230, EC 2.3.1.147)
- 1-Radyl-2-lyso-sn-glycero-3-phosphoethanolamine + 1-Radyl-2-acyl-sn-glycero-3-phosphocholine <=> 1-Alkyl-sn-glycero-3-phosphocholine + 1-Alkyl-2-acylglycerophosphoethanolamine (rxn06772, EC 2.3.1.148)
- 2-Acetyl-1-alkyl-sn-glycero-3-phosphocholine + 1-Radyl-2-acyl-sn-glycero-3-phospholipid <=> 1-Alkyl-sn-glycero-3-phosphocholine + 1-Radyl-2-acetyl-sn-glycero-3-phospholipid (rxn06773, EC 2.3.1.149)
- H2O + 1-Radyl-2-acyl-sn-glycero-3-phosphocholine <=> Carboxylic acid + 1-Alkyl-sn-glycero-3-phosphocholine (rxn07264, EC 3.1.1.4)
- 1-Alkyl-sn-glycero-3-phosphocholine [inside] <=> 1-Alkyl-sn-glycero-3-phosphocholine [outside] (rxn32783)
- 2-Acetyl-1-alkyl-sn-glycero-3-phosphocholine + 1-organyl-2-lyso-sn-glycero-3-phospholipid <=> 1-Alkyl-sn-glycero-3-phosphocholine + 1-organyl-2-acetyl-sn-glycero-3-phospholipid (rxn48661)
- 1-Alkyl-2-arachidonyl-sn-glycero-3-phosphocholine + 1-Alkyl-sn-glycero-3-phosphoethanolamine <=> 1-Alkyl-sn-glycero-3-phosphocholine + 1-Alkyl-2-arachidonyl-sn-glycero-3-phosphoethanolamine (rxn48985)
- 1-Alkyl-sn-glycero-3-phosphoethanolamine + 1-O-alkyl-2-acyl-sn-glycero-3-phosphocholine <=> 1-Alkyl-sn-glycero-3-phosphocholine + 1-Alkyl-2-acylglycerophosphoethanolamine (rxn49379)
- H2O + 1-O-alkyl-2-acyl-sn-glycero-3-phosphocholine <=> Carboxylic acid + 1-Alkyl-sn-glycero-3-phosphocholine (rxn50488)
- Sphingoid + 1-O-alkyl-2-acyl-sn-glycero-3-phosphocholine <=> H+ + 1-Alkyl-sn-glycero-3-phosphocholine + an N-acylsphing-4-enine (rxn51955)
- 1-Alkenylglycerophosphoethanolamine + 1-O-alkyl-2-acyl-sn-glycero-3-phosphocholine <=> 1-Alkyl-sn-glycero-3-phosphocholine + 1-O-(1Z-alkenyl)-2-acyl-sn-glycero-3-phosphoethanolamine (rxn51961)
- 1-Palmitoylglycerophosphocholine + 2-Acetyl-1-alkyl-sn-glycero-3-phosphocholine <=> 1-Alkyl-sn-glycero-3-phosphocholine + 1-hexadecanoyl-2-acetyl-sn-glycero-3-phosphocholine (rxn53539)
Consumed in:
- Acetyl-CoA + 1-Alkyl-sn-glycero-3-phosphocholine <=> CoA + 2-Acetyl-1-alkyl-sn-glycero-3-phosphocholine (rxn02462, EC 2.3.1.67)
- 1-Alkyl-sn-glycero-3-phosphocholine + Acyl-CoA <=> CoA + 1-Radyl-2-acyl-sn-glycero-3-phosphocholine (rxn06379, EC 2.3.1.23, 2.3.1.63)
- 1-Alkyl-sn-glycero-3-phosphocholine + an acyl-CoA <=> CoA + 1-O-alkyl-2-acyl-sn-glycero-3-phosphocholine (rxn49585)
- H2O + 1-Alkyl-sn-glycero-3-phosphocholine <=> H+ + Phosphocholine + 1-Alkyl-sn-glycerol (rxn50465)
- Arachidonyl-CoA + 1-Alkyl-sn-glycero-3-phosphocholine <=> CoA + 1-Alkyl-2-arachidonyl-sn-glycero-3-phosphocholine (rxn50709)
- H2O + 1-Alkyl-sn-glycero-3-phosphocholine <=> H+ + Choline + 1-O-alkyl-sn-glycero-3-phosphate (rxn51089)